Lung microenvironment: an important regulator of tumour growth and metastasis
The lung microenvironment: an important regulator of tumour growth and metastasis. Nasser K. Altorki, et al. Nat Rev Cancer. 2019 Jan;19(1):9-31. PMC6749995, F4

Primary tumours secrete various growth factors, cytokines and enzymes (vascular endothelial growth factor A (VEGFA), placental growth factor (P1GF), transforming growth factor-β (TGFP), tumour necrosis factor (TNF) and lysyl oxidase) and shed extracellular vesicles into the circulation that systemically impact the lung microenvironment. Tumour-derived factors can also activate bone marrow compartments, resulting in the mobilization and recruitment of bone marrow-derived cells into the lungs. Together, these activities contribute to the generation of pre-metastatic niches in the lung. Extravasation of disseminated tumour cells (DTCs) into the lung parenchyma is facilitated by microRNA miR-105 delivered by breast cancer exosomes, which silence the tight junction protein zona occludens 1 (ZO1) to allow DTCs to breach vascular barriers. In addition, CC-chemokine ligand 2 (CCL2) gradients recruit CC-chemokine receptor 2 (CCR2)+ inflammatory monocytes, which produce VEGF to increase vascular permeability. Following extravasation, the pre-metastatic niche contributes to the seeding and colonization of the DTCs in the lungs. Hypoxia in primary breast tumours upregulates lysyl oxidase, which systemically oxidizes lysine residues in collagen and elastin, resulting in covalent crosslinking of these molecules in the lungs. Collagen crosslinking increases the adhesion of myeloid cells to generate microenvironments conducive to DTC colonization. Platelets secrete CXC-chemokine ligand 5 (CXCL5) and CXCL7, which recruit granulocytes to facilitate metastatic seeding. Exosome-derived small nuclear RNAs (snRNAs) activate Toll-like receptor 3 (TLR3) in lung alveolar type II cells to induce chemokine secretion, which in turn mediates neutrophil recruitment. Neutrophils, via arachidonate 5-lipoxygenase (ALOX5)-dependent leukotriene synthesis, stimulate adhesion, chemotaxis and vascular permeability to support colonization of leukotriene receptor-positive DTCs. In addition, the extracellular matrix (ECM) component fibronectin enables clustering of bone marrow-derived VEGF receptor 1 (VEGFR1)+ haematopoietic cells, leading to increased production of CXCL12, which recruits CXC-chemokine receptor 4 (CXCR4)+ DTCs to the pre-metastatic niche. Following seeding of DTCs, α4 integrin-expressing macrophages interact with vascular cell adhesion protein 1 (VCAM1)+ DTCs to induce pro-survival AKT signalling. The polarized neutrophils in the pre-metastatic lungs may suppress activation of CD8+ T cells to dampen anti-metastatic immunity. Subsequently, metastatic outgrowth is supported by various pathways. Neutrophils may secrete cathepsin G and neutrophil elastase to proteolytically degrade the antitumorigenic factor thrombospondin 1 (TSP1) to promote the metastatic outgrowth. Tumour-secreted factors induce expression of chemoattractants, such as S100A8 and S100A9, by lung endothelial cells and MAC1 (also known as CD11b)+ myeloid cells, which facilitate the homing of tumour cells to the pre-metastatic niche, through the induction of serum amyloid A3 (SAA3). Notably, SAA3 stimulates nuclear factor-κβ (NF-κβ) signalling in a TLR4-dependent manner to facilitate inflammation-mediated metastasis. DTCs can induce expression of periostin or tenacin C in lung fibroblasts to support cancer stem cell (CSC) maintenance and expansion through WNT and Notch signalling, respectively. The colonized mesenchymal tumour cells may undergo an epithelial conversion that is supported by paracrine interactions with reprogrammed monocytic cells. The myeloid-derived proteoglycan versican mediates inhibition of the TGFβ-SMAD2 or SMAD3 pathway in DTCs that induces mesenchymal-to-epithelial transition (MET) and promotes metastatic outgrowth. Through another mechanism, mesenchymal DTCs can also express TSP2 to activate local fibroblasts, which in turn promote MET of cancer cells. Lastly, metastatic outgrowth can be facilitated by infiltrating bone marrow-derived endothelial progenitor cells (EPCs) and endothelial cells, which contribute to the switch to angiogenesis. The pre-metastatic niche can exhibit features of metastasis suppression, as lung endothelial cells expressing CX3C-chemokine ligand 1 (CX3CL1) attract CX3C-chemokine receptor 1 (CX3CR1)+ patrolling monocytes, which through expression of CCL3, CCL4 and CCL5 recruit cytotoxic natural killer (NK) cells to inhibit metastasis. Similarly, metastatic incompetent tumours express the glycoprotein prosaposin, which systemically reprogrammes myeloid cells in the lungs to express TSP1, which inhibits metastatic outgrowth. G-CSF, granulocyte colony-stimulating factor; IL-1β, inter1eukin-1β; LY6C, lymphocyte antigen 6C; MMP9, matrix metalloproteinase 9.

Candidate Homo sapiens genes, from OCR of the figure and alias matching: CR1, PIGF, IL1B, TNF, CXCL5, CCL3, CCL4, CCL5, CXCR2, ALOX5, TLR4, S100A8, S100A9, CCR2, MMP9, CCL2
